MNXR137380: Nucleoside triphosphatase

Reaction: guanosine + 2 H(+) + 3 phosphate = GTP + 3 H2O
Mass and charge balanced.

The same reaction in each source database:
- ModelSEED rxn13139 (Nucleoside triphosphatase; U39): 3 H2O + GTP = 3 Phosphate + 3 H+ + Guanosine
